SCN7A (Homo sapiens): relations recorded in HumanCyc
Pathway Commons derived these pairs by rule from the database's reactions. Any PMIDs belong to those reactions, and may not test the pair.

SCN7A catalyses a step that follows the step catalysed by ATP1A1 [PMID 1309946, 1325650, 2430951, 2477373, 2559024, 2838329 and 51 more]; ATP1A2 [PMID 1309946, 1325650, 2430951, 2477373, 2559024, 2838329 and 51 more]; ATP1A3 [PMID 1309946, 1325650, 2430951, 2477373, 2559024, 2838329 and 51 more]; ATP1A4 [PMID 1309946, 1325650, 2430951, 2477373, 2559024, 2838329 and 51 more]; ATP1B1 [PMID 1309946, 1325650, 2430951, 2477373, 2559024, 2838329 and 51 more]; ATP1B2 [PMID 1309946, 1325650, 2430951, 2477373, 2559024, 2838329 and 51 more]; ATP1B3 [PMID 1309946, 1325650, 2430951, 2477373, 2559024, 2838329 and 51 more]; FXYD2 [PMID 1309946, 1325650, 2430951, 2477373, 2559024, 2838329 and 51 more]; NKAIN1; NKAIN2; NKAIN3; NKAIN4; SLC24A2; SLC24A3; SLC24A4; SLC24A5; SLC8A1; SLC8A2.
SCN7A catalyses a step that precedes the step catalysed by ATP1A1 [PMID 1309946, 1325650, 2430951, 2477373, 2559024, 2838329 and 51 more]; ATP1A2 [PMID 1309946, 1325650, 2430951, 2477373, 2559024, 2838329 and 51 more]; ATP1A3 [PMID 1309946, 1325650, 2430951, 2477373, 2559024, 2838329 and 51 more]; ATP1A4 [PMID 1309946, 1325650, 2430951, 2477373, 2559024, 2838329 and 51 more]; ATP1B1 [PMID 1309946, 1325650, 2430951, 2477373, 2559024, 2838329 and 51 more]; ATP1B2 [PMID 1309946, 1325650, 2430951, 2477373, 2559024, 2838329 and 51 more]; ATP1B3 [PMID 1309946, 1325650, 2430951, 2477373, 2559024, 2838329 and 51 more]; FXYD2 [PMID 1309946, 1325650, 2430951, 2477373, 2559024, 2838329 and 51 more]; NKAIN1; NKAIN2; NKAIN3; NKAIN4; SLC24A2; SLC24A3; SLC24A4; SLC24A5 [PMID 1309946, 1325650, 7720699, 8626462, 8987816, 9037075 and 41 more]; SLC8A1; SLC8A2.
SCN7A controls transport of the chemical sodium(1+) [PMID 1309946, 1325650, 7720699, 8626462, 8987816, 9037075 and 38 more].